Compound: 3-Ketosucrose
KEGG compound C05731
Also called: 3'-Dehydrosucrose; 3-Dehydro-alpha-D-glucosyl-beta-D-fructofuranoside

## Properties
- Formula: C12H20O11
- Exact mass: 340.1006
- Mol weight: 340.28

## Reactions
- Sucrose + FAD <=> 3-Ketosucrose + FADH2 (R00807, EC 1.1.99.13)
- Sucrose + Acceptor <=> 3-Ketosucrose + Reduced acceptor (R00808, EC 1.1.99.13)
- 3-Ketosucrose + H2O <=> 3-Dehydro-D-glucopyranose + D-Fructose (R13128, EC 3.2.1.218)

## Pathways
- Starch and sucrose metabolism (map00500)

## Comment
- Same as: G10585

## Cross-references
- CAS: 1883-12-1
- PubChem: 8033
